PCGF3 (Homo sapiens): relations recorded in Comparative Toxicogenomics Database
Gene-to-gene relations here were derived automatically, often by joining two papers through a shared chemical. They need not mean that one gene acts on the other.

PCGF3 has its state changed by AQP7 [PMID 11972053, 32406909]; AQP9 [PMID 11972053, 19341753, 32406909]; AS3MT [PMID 28537708, 32406909]; CTSL [PMID 23968587, 32406909]; GSTO1 [PMID 16930657, 32406909]; PNP [PMID 12928150, 19248796, 32406909]; SLCO1B1 [PMID 16479312, 32406909].
PCGF3 is affected by Arsenic [PMID 25304211]; aflatoxin B1 [PMID 27153756, 30157460]; arsenite(3-) [PMID 32406909]; atrazine [PMID 22378314]; benzo[a]pyrene [PMID 27901495, 30157460]; benzo[e]pyrene [PMID 30157460]; bisphenol A [PMID 31601247]; bortezomib [PMID 20977926]; butanal [PMID 26079696]; folic acid [PMID 21867686]; fulvestrant [PMID 31601247]; methapyrilene [PMID 30157460]; methylarsonous acid [PMID 23487506]; sunitinib [PMID 31533062]; trichostatin A [PMID 26272509]; valproic acid [PMID 26272509, 29154799].
PCGF3 is in a complex with G3BP1.